(GlcNAc)3 (LFuc)1 (Man)3 (Xyl)1
KEGG glycan G05511

Properties
Mass: 1392.3
Composition: (GlcNAc)3 (LFuc)1 (Man)3 (Xyl)1

Cross-references
CCSD
GlyTouCan: G30416OM
JCGGDB: JCGG-STR011720
